Metabolic pathway of curcumin
The Interactions between Polyphenols and Microorganisms, Especially Gut Microbiota. Małgorzata Makarewicz, et al. Antioxidants (Basel). 2021 Feb;10(2):188. PMC7911950, F20

Metabolic pathway of curcumin. Reactions conducted by E. coli CurA and Blautia sp. are indicated. Based on [,,,,,].

Candidate Mus musculus genes, from OCR of the figure and alias matching: Och, Eno1, oh
